# The Voltage-gated Ion Channel (VIC) Superfamily (TC 1.A.1) (part 4 of 6)

Transporter Classification Database family. Class 1: Channels/Pores; subclass 1.A: α-Type Channels. Superfamily: VIC Superfamily. 287 transport systems.

1.A.1.10.14  The voltage-gated Ca2+ channel (VDCC; CAV2), α-subunit of 2027 aas and 24 TMSs in four domains, each with six transmembrane segments and EEEE loci in the ion-selective filter, typical of VDCCs in vertebrates. CAV2 primarily localizes in the distal part of flagella and is transported toward the flagellar tip via intraflagellar transport (IFT) although CAV2 accumulates near the flagellar base when IFT is blocked. Thus, Ca2+ influx into Chlamydomonas flagella is mediated by the VDCC, CAV2, whose distribution is biased to the distal region of the flagellum, and this is required for flagellar waveform conversion (Fujiu et al. 2009).
Example: CAV2 of Chlamydomonas reinhardtii (Chlamydomonas smithii) [Eukaryota, Viridiplantae, Chlorophyta]
Substrates: calcium(2+)
Protein: A8JF90 - Voltage-gated Ca2+ channel, alpha subunit - Chlamydomonas reinhardtii - 19 TMS - Membrane / Multi-pass membrane protein

1.A.1.10.15  The sodium channel of 1989 aas and 24 TMSs. 80% identical to the characterized channel of the crayfish (Astacus leptodactylus (Turkish narrow-clawed crayfish) (Pontastacus leptodactylus)) in which functional regions responsible for the selectivity filter, inactivation gate, voltage sensor, and phosphorylation have been identified (Coskun and Purali 2016).
Example: Na+ channel of Cancer borealis (Jonah crab) [Metazoa, Arthropoda]
Substrates: sodium(1+)
Protein: A1E023 - Sodium channel protein - Cancer borealis (Jonah crab) - 21 TMS - Membrane / Multi-pass membrane protein

1.A.1.10.16  The voltage-gated sodium channel of 2147 aas and 24 TMSs. Several mutations in the structural gene give rise to pyrethroid resistance (kdr) (Saavedra-Rodriguez et al. 2007). A novel strategy for screening mutations in the voltage-gated sodium channel gene of Aedes albopictus based on multiplex PCR-mass spectrometry minisequencing technology, has appeared (Mu et al. 2023). An A1022T knockdown resistance mutation in pyrethroid resistant Aedes aegypti populations has been described (Mahata et al. 2025).
Example: Na+ channel of Aedes aegypti (Yellowfever mosquito) (Culex aegypti), the most prevalent vector of dengue and yellow fever viruses. [Eukaryota, Metazoa, Arthropoda]
Substrates: sodium(1+)
Protein: C3RTM3 - Sodium channel protein - Aedes aegypti (Yellowfever mosquito) - 22 TMS - Cell membrane / Multi-pass membrane protein

1.A.1.10.17  Voltage-gated Na+ Channel protein of 2,139 aas and 24 TMSs. Mediates voltage-dependent sodium ion permeability of excitable membranes. 3-d modeling revealed spacial clustering of evolutionarily conserved acidic residues at extracellular sites (Vinekar and Sowdhamini 2016).
Example: PARA sodium channel of Anopheles gambiae (African malaria mosquito) [Eukaryota, Metazoa, Arthropoda]
Substrates: sodium(1+)
Protein: A5I843 - Sodium channel protein - Anopheles gambiae (African malaria mosquito) - 21 TMS - Cell membrane / Multi-pass membrane protein

1.A.1.10.18  Sodium channel protein, α-subunit, FPC1, of 2050 aas and 24 TMSs. The 3-d structure has been solved by cryoEM to 3.8 Å resolution (Shen et al. 2017). One residue at the corresponding selectivity filter (SF) locus in each repeat, Asp/Glu/Lys/Ala (DEKA), determines Na+ selectivity. The S1 to S4 segments in each repeat form a voltage-sensing domain (VSD), wherein S4 carries repetitively occurring positive residues essential for voltage sensing. There are seven extracellular glycosylation sites (Shen et al. 2017).
Example: FPC1 of Periplaneta americana (American cockroach) (Blatta americana) [Eukaryota, Metazoa, Arthropoda]
Substrates: sodium(1+)
Protein: D0E0C1 - Sodium channel protein - Periplaneta americana (American cockroach) - 24 TMS - Cell membrane / Multi-pass membrane protein

1.A.1.10.19  Sodium channel Nav1.4-beta complex of 1820 and 209 aas, respectively. Voltage-gated sodium (Nav) channels initiate and propagate action potentials. Yan et al. 2017 presented the cryo-EM structure of EeNav1.4, the Nav channel from electric eel, in complex with the beta1 subunit at 4.0 Å resolution. The immunoglobulin domain of beta1 docks onto the extracellular L5I and L6IV loops of EeNav1.4 via extensive polar interactions, and the single transmembrane helix interacts with the third voltage-sensing domain (VSDIII). The VSDs exhibit "up" conformations, while the intracellular gate of the pore domain is kept open by a digitonin-like molecule. Structural comparison with closed NavPaS shows that the outward transfer of gating charges is coupled to the iris-like pore domain dilation through intricate force transmissions involving multiple channel segments. The IFM fast inactivation motif on the III-IV linker is plugged into the corner enclosed by the outer S4-S5 and inner S6 segments in repeats III and IV, suggesting a potential allosteric blocking mechanism for fast inactivation (Yan et al. 2017). The PDB# for the complex is 5XSY, and that for the two subunits are 5XSY_A and 5XSY_B. Domain 4 TMS 6 of Nav1.4 plays a key role in channel gating regulation, and is targeted by the neurotoxin, veratridine (VTD) (Niitsu et al. 2018).
Example: Nav1.4-beta subunits of Electrophorus electricus (Electric eel) (Gymnotus electricus) [Eukaryota, Metazoa, Chordata]
Substrates: sodium atom
Protein: P02719 - Sodium channel protein - Electrophorus electricus (Electric eel) (Gymnotus electricus) - 23 TMS - Cell membrane / Multi-pass membrane protein
Structures: 5XSY

1.A.1.10.20  Voltage-gated sodium channel of 1836 aas and 24 TMSs, PaFPC1. The 3-d structure has been determined (Shen et al. 2017). It mediates the voltage-dependent sodium ion permeability in excitable membranes.
Example: PaFPC1 of Periplaneta americana (American cockroach) (Blatta americana) [Eukaryota, Metazoa, Arthropoda]
Protein: D0E0C2 - Sodium channel protein PaFPC1 - Periplaneta americana (American cockroach) (Blatta americana) - 21 TMS - Cell membrane / Multi-pass membrane protein
Structures: 5X0M, 6A90, 6A91, 6A95, 6NT3, 6NT4

1.A.1.10.21  Putative two component voltage-gated Na+ channel, subunit 1 of 1149 aas and subunit 2 of 958 aas. Decreased expression of these genes, encoding this system, gives rise to mortality of the peach-potato aphid, Myzus persicae (Tariq et al. 2019).
Example: NaV of Myzus persicae. [Eukaryota, Metazoa, Arthropoda]
Proteins: CBI71141 - CBI71141.1 voltage gated sodium channel subunit 1 - Myzus persicae - 11 TMS; CBI71142 - CBI71142.1 voltage gated sodium channel subunit 2 - Myzus persicae - 10 TMS

1.A.1.10.22  The Na+-activated Na+ channel (Nax; also called SCN7A; of 1737 aas and ~24 TMSs) and salt-inducible kinase (SIK, see TC# 8.A.104.1.14) are stimulated by increases in local Na+ concentration, affecting the Na+,K+-ATPase activity (see TC# 3.A.3.1.1). It mediates the voltage-dependent sodium ion permeability of excitable membranes. Assuming opened or closed conformations in response to the voltage difference across the membrane, the protein forms a sodium-selective channel through which Na+ ions may pass in accordance with their electrochemical gradient (Gonsalez et al. 2023). Rare SCG genetic variants may contribute to the development of painful neuropathy (Almomani et al. 2023).
Example: Nax of Homo sapiens [Eukaryota, Metazoa, Chordata]
Substrates: sodium(1+)
Protein: 7TJ9_A - A Chain A, Sodium channel protein type 7 subunit alpha - Homo sapiens - 22 TMS

1.A.1.11.1  Voltage-sensitive Ca2+ channel (transports Ca2+, Ba2+ and Sr2+) Animals Voltage-sensitive Ca2+ channel, α-1 chain of Rattus norvegicus
Substrates: barium(2+), strontium(2+), calcium(2+)
Protein: Cacna1d (P27732) - Voltage-dependent L-type calcium channel subunit alpha-1D - Rattus norvegicus (Rat) - 17 TMS - Membrane / Multi-pass membrane protein
PMIDs: 7760845, 1648940, 7553731, 1279681, 7479909, 9232351, 1692134, 17050707
Pfam: PF08763, PF00520

1.A.1.11.2  Muscle plasmalemma, voltage-gated, L-type dihydropyridine receptor Ca2+ channel, α-1 subunit (DHPR) (Ba2+ > Ca2+) Animals DHPR of Oryctolagus cuniculus
Substrates: calcium(2+)
Protein: CACNA1S (P07293) - Voltage-dependent L-type calcium channel subunit alpha-1S - Oryctolagus cuniculus (Rabbit) - 18 TMS - Membrane / Multi-pass membrane protein
Structures: 1DU1, 1T3L, 3JBR, 5gjv, 1JZP, 5GJW, 6BYO, 6JP5, 6JP8, 6JPA, 6JPB
PMIDs: 3037387, 2458626, 7509046, 2174553, 1656465, 1660150, 2844809, 2549550, 10766780, 15134636
Pfam: PF08763, PF00520

1.A.1.11.3  Voltage-dependent R-type Ca2+ channel, α-1E subunit (brain Ca2+ channel type II) (Ca2+ > Ba2+)Animals R-type Ca2+ channel of Mus musculus
Substrates: calcium(2+)
Protein: Cacna1e (Q61290) - Voltage-dependent R-type calcium channel subunit alpha-1E - Mus musculus (Mouse) - 19 TMS - Membrane / Multi-pass membrane protein
PMIDs: 8071363, 16452087, 17114649
Pfam: PF08763, PF00520

1.A.1.11.4  The voltage-dependent L-type Ca2+ channel α-subunit-1C (L-type Cav1.2), CACNA1C (mutations cause Timothy's syndrome, a disorder associated with autism) (Splawski et al., 2006) AnimalsCACNA1C of Homo sapiens (2221 aas; Q13936)
Substrates: calcium(2+), calcium ion
Protein: CACNA1C (Q13936) - Voltage-dependent L-type calcium channel subunit alpha-1C - Homo sapiens (Human) - 21 TMS - Membrane / Multi-pass membrane protein
Structures: 1T0J, 2BE6, 2F3Y, 2F3Z, 3G43, 2LQC, 3OXQ, 5V2P, 5V2Q, 6C0A, 6DAD, 6DAE, 6DAF, 6U39, 6U3A, 6U3B, 6U3D
OMIM: 114205, 601005, 611875
PMIDs: 1316612, 8392192, 7959794, 7737988, 9087614, 9013606, 9607315, 12176756, 17071743, 16541075, 15489334, 11741969, 2173707, 1653763, 1335957, 8099908, 12181424, 15140941, 15980432, 15141227, 15454078, 15863612, 17224476
Pfam: PF08763, PF00520

1.A.1.11.5  The voltage-dependent L-type Ca2+ channel α-subunit-1H (T-type Cav3.2), CACNA1H (mutations can cause an increased propensity for autism spectrum disorders (ASD) characterized by impaired social interactions, communication skills and restricted and repetitive behaviors) (Splawski et al., 2006). Also called Cav3.2 or VSCC. Involved in a variety of calcium-dependent processes, including muscle contraction, hormone or neurotransmitter release, gene expression, cell motility, cell division and cell death. The isoform alpha-1H gives rise to T-type calcium currents, 'low-voltage activated' currents blocked by nickel and mibefradil. Defective in Childhood Absence Epilepsy. Are permeated by divalent metal ions, such as Fe2+ and Mn2+, and possibly Cd2+ (Thévenod, 2010).
Example: CACNA1H of Homo sapiens (2353 aas; Q95180) [Animals]
Substrates: cadmium(2+), calcium(2+), iron(2+), manganese(2+)
Protein: CACNA1H (O95180) - Voltage-dependent T-type calcium channel subunit alpha-1H - Homo sapiens (Human) - 16 TMS - Membrane / Multi-pass membrane protein
OMIM: 607904, 611942
PMIDs: 9670923, 9930755, 11751928, 11157797, 15616553, 17081983, 18187866, 12891677
Pfam: PF00520

1.A.1.11.6  Voltage-dependent L-type Ca2+ channel subunit α-1C (αCav1.2) of cardiac muscle [A C-terminal fragment of Cav1.2 translocates to the nucleus and regulates transcription, explaining how a channel can directly activate transcription and differentiation of excitable cells.] (Gomez-Ospina et al., 2006) Animalsα-Cav1.2 of Mus muscultus (2139 aas; Q01815)
Substrates: calcium(2+)
Protein: Cacna1c (Q01815) - Voltage-dependent L-type calcium channel subunit alpha-1C - Mus musculus (Mouse) - 17 TMS - Membrane / Multi-pass membrane protein
PMIDs: 1385406, 2173707, 7814415, 17114649, 18586882
Pfam: PF08763, PF00520

1.A.1.11.7  The voltage-dependent Ca2+ channel subunit α-1I (isoform CRA_c (2188 aas))AnimalsCa2+ channel CRA_c of Homo sapiens (EAW60347) (B0QY14)
Substrates: calcium(2+)
Protein: CACNA1I (Q9P0X4) - Voltage-dependent T-type calcium channel subunit alpha-1I - Homo sapiens (Human) - 16 TMS - Membrane / Multi-pass membrane protein
OMIM: 608230
PMIDs: 10454147, 10749850, 12080115, 10591208, 10574461, 16740636
Pfam: PF00520

1.A.1.11.8  Voltage-dependent Ca2+ channel α-1A subunit (2212 aas), Cav2.1 (P/Q-type) (when mutated, leads to a human channelopathy (episodic ataxia type-2 (EA2) due to protein misfolding and retention in the E.R. (Mezghrani et al., 2008)AnimalsCav2.1 of Rattus norvegicus (P54282)
Substrates: calcium(2+)
Protein: Cacna1a (P54282) - Voltage-dependent P/Q-type calcium channel subunit alpha-1A - Rattus norvegicus (Rat) - 18 TMS - Membrane / Multi-pass membrane protein
PMIDs: 1648226, 1279681, 1692134, 11865310
Pfam: PF08763, PF00520

1.A.1.11.9  Voltage-dependent Ca2+ channel ?-1B subunit (2339 aas), Cav2.2 (N-type)AnimalsCav2.2 of Mus musculus (O55017)
Substrates: calcium(2+)
Protein: Cacna1b (O55017) - Voltage-dependent N-type calcium channel subunit alpha-1B - Mus musculus (Mouse) - 18 TMS - Membrane / Multi-pass membrane protein
PMIDs: 8307146, 11438518, 16452087, 17114649
Pfam: PF08763, PF00520

1.A.1.11.10  Plasma membrane voltage-gated, high affinity Ca2+ channel, Cch1; activated by mating pheromones and environmental stresses; required for growth in low Ca2+ (Locke et al., 2000; Paidhungat and Garrett, 1997). YeastCch1 of Saccharomyces cerevisiae (P50077)
Substrates: calcium(2+)
Protein: CCH1 (P50077) - Calcium-channel protein CCH1 - Saccharomyces cerevisiae (strain ATCC 204508 / S288c) (Baker's yeast) - 23 TMS - Cell membrane

1.A.1.11.11  The Cav1.4 Ca2+ channel (gene CACNA1F). Mutations resulting in increased activity cause x-linked incomplete congenital stationary night blindness (CSNB2) (Hemara-Wahanui et al., 2005; Peloquin et al., 2007).
Example: Cav1.4 of Homo sapiens (O60840) [Animals]
Substrates: calcium(2+)
Protein: CACNA1F (O60840) - Voltage-dependent L-type calcium channel subunit alpha-1F - Homo sapiens (Human) - 18 TMS - Membrane / Multi-pass membrane protein
OMIM: 300071, 300110, 300476, 300600
PMIDs: 9662399, 10873387, 15772651, 9344658, 11281458, 12111638, 12187427, 15897456, 16960802, 16505158, 17525176
Pfam: PF08763, PF00520

1.A.1.11.12  T-type Ca2+ channel (Cav3.1d) in developing heart (fetal myocardium (Cribbs et al., 2001). Are permeated by divalent metal ions, such as Fe2+ and Mn2+, and possibly Cd2+ (Thévenod, 2010).
Example: Cav3.1d of Mus musculus (Q9WUT2) [Animals]
Substrates: cadmium(2+), calcium(2+), iron(2+), manganese(2+)
Protein: Cacna1g (Q9WUT2) - Voltage-gated calcium channel, alpha-1-G subunit aka Cav3.1d - Mus musculus (Mouse) - 16 TMS - Membrane / Multi-pass membrane protein
PMIDs: 10087148
Pfam: PF00520

1.A.1.11.13  Two-pore Ca2+ channel protein 1, TPC1 (Km(Ca2+))=50 µM; voltage gated; 461 aas; 6TMSs) (Hashimoto et al., 2004; Kurusu et al, 2004; 2005)Plants TPC1 of Oryza sativa (Q5QM84)
Substrates: calcium(2+)
Protein: TPC1 (Q5QM84) - Two pore calcium channel protein 1 - Oryza sativa subsp. japonica (Rice) - 11 TMS - Membrane / Multi-pass membrane protein
PMIDs: 15111725, 15215504, 12447438, 16100779, 17210932, 15941394
Pfam: PF00520

1.A.1.11.14  Voltage-dependent calcium channel, α-1 subunit (1911aas), CyCaα1AnimalsCyCaα1 of Cyanea capillata (O02038)
Substrates: calcium(2+)
Protein: O02038 - CyCaα1 - Cyanea capillata (Lion's mane jellyfish) - 21 TMS - Membrane / Multi-pass membrane protein
PMIDs: 9712913
Pfam: PF08763, PF00520

1.A.1.11.15  Neuronal nonselective cation channel, NALCN (forms background leak conductance and controls neuronal excitability; Lu et al., 2007) (Most similar to 1.A.1.11.16)
Example: NALCN of Homo sapiens (Q6P2S6) [Animals]
Substrates: cation
Proteins: NALCN (Q8IZF0) - Sodium leak channel NALCN - Homo sapiens (Human) - 24 TMS - Membrane / Multi-pass membrane protein; UNC80 (Q8N2C7) - Protein unc-80 homolog - Homo sapiens (Human) - 4 TMS; UNC79 (Q9P2D8) - Protein unc-79 homolog - Homo sapiens (Human) - 2 TMS
Structures: 6XIW
OMIM: 611549
PMIDs: 15057823, 15489334, 12364586, 14702039, 15592455, 17448995
Pfam: PF00520

1.A.1.11.16  4 domain-type voltage-gated ion channel, α-1 subunit NCA-2 (Jospin et al., 2007) (dependent on Unc-80 (3225aas; CAB042172) for proper localization).
Example: NCA-2 of Caenorhabditis elegans (Q06AY4) [Eukaryota, Metazoa, Nematoda]
Substrates: ion
Protein: Q06AY4 - NCA-2 - Caenorhabditis elegans - 23 TMS - Membrane / Multi-pass membrane protein
PMIDs: 17350263, 9851916
Pfam: PF00520

1.A.1.11.17  The high affinity Ca2+ channel; associates with elongation factor 3 (EF3) to target Cch1 to the plasma membrane (Liu and Gelli, 2008)FungiCch1 of Cryptococcus neoformans (Q1HHN2)
Substrates: calcium(2+)
Protein: Q1HHN2 - High-affinity cell membrane calcium channel - Cryptococcus neoformans var. grubii - 22 TMS

1.A.1.11.18  The nicotinic acid adenine dinucleotide phosphate (NAADP)- dependent two pore Ca2+- channel, TPC3 (Brailoiu et al., 2010). Phosphoinositides regulate dynamic movement of the S4 voltage sensor in the second repeat in two-pore channel 3 (Hirazawa et al. 2021). Each TPC subunit contains 12 TMSs that can be divided into two homologous copies of an S1-S6 Shaker-like 6-TMS domain. A functional TPC channel assembles as a dimer. The plant TPC channel is localized in the vacuolar membrane and is also called the SV channel for generating the slow vacuolar (SV) current. Three subfamilies of mammalian TPC channels have been defined - TPC1, 2, and 3 - with the first two being ubiquitously expressed in animals and TPC3 being expressed in some animals, but not in humans. Mammalian TPC1 and TPC2 are localized to endolysosomal membranes (She et al. 2022).
Example: Two pore Ca2+ channel 3, TPC3 of Bos taurus (C4IXV8) [Eukaryota, Metazoa, Chordata]
Substrates: potassium(1+)
Protein: TPC3 (C4IXV8) - Two pore channel 3 - Bos taurus (Bovine) - 12 TMS
Pfam: PF00520

1.A.1.11.19  The phosphoinositide (PI(3,5)P2)-activated Na+ two pore channel-2, TPC2, in endosomes and lysosomes (Wang et al. 2012). Previously thought, incorectly, according to Wang et al. 2012, to be a nicotinic acid adenine dinucleotide phosphate (NAADP)-dependent two pore Ca2+ channel. TPC2, like TPC1, has a 12 TMS topology (two channel units) (Hooper et al., 2011). The two domains of human TPCs can insert into the membrane independently (Churamani et al., 2012). Cang et al. (2013), showed that TPC1 and TPC2 together form an ATP-sensitive two-pore Na+ channel that senses the metabolic state of the cell. The channel complex detects nutrient status, becomes constitutively open upon nutrient removal, and controls the lysosome's membrane potential, pH stability, and amino acid homeostasis. Essential for Ebola virus (EBOV) host entry. Several inhibitors of TPC2 that act in the nM (tetrandrine) or μM (verapamil; Ned19) range block channel activity, prevent Ebola Virus from escaping cell vesicles and may be used to treat the disease (Sakurai et al. 2015). TPC2 may transport both Na+ and Ca2+ (Sakurai et al. 2015). Lipid-gated monovalent ion fluxes, mediated by TPC1 and TPC2 in mice, regulate endocytic traffic and support immune surveillance. This is in part achieved by catalyzing Na+ export from visicles derived from the plasma membrane by phagocytosis or pinocytosis, causing contraction and allowing the maintenance of a uniform cell volume (Freeman et al. 2020). This system is important for melanocyte function (Wiriyasermkul et al. 2020). Convergent activation of two-pore channels mediated by the NAADP-binding proteins JPT2 and LSM12 has been reported (Gunaratne et al. 2023). The lysosomal two-pore channels 2 (TPC2) and IP3 receptors (IP3Rs) located in the endoplasmic reticulum may be coupled (Yuan et al. 2024). Plasticity of the selectivity filter is essential for permeation in lysosomal TPC2 channels (Zaki et al. 2024).
Example: TPC2 of Homo sapiens (Q8NHX9) [Eukaryota, Metazoa, Chordata]
Substrates: sodium(1+), calcium ion
Protein: TPCN2 (Q8NHX9) - Two pore channel protein 2 - Homo sapiens (Human) - 11 TMS - Lysosome membrane / Multi-pass membrane protein
Structures: 6NQ0, 6NQ1, 6NQ2
PMIDs: 19387438, 16554811, 15489334, 17974005, 19620632, 18488028
Pfam: PF00520

1.A.1.11.20  The voltage-gated Ca2+ channel, L-type α-subunit, Eg1-19 regulated by Macoilin (8.A.38.1.2)
Example: Eg1-19 of Caenorhabditis elegans (A8PYS5) [Eukaryota, Metazoa, Nematoda]
Substrates: calcium(2+)
Protein: A8PYS5 - Voltage-gated calcium channel, L-type, alpha subunit. C. elegans egl-19 ortholog - Brugia malayi (Filarial nematode worm) - 19 TMS - Membrane / Multi-pass membrane protein
PMIDs: 17885136
Pfam: PF08763, PF00520

1.A.1.11.21  Voltage-gated L-type Ca2+ channel, Egl-19, isoform a. There are three isoforms encoded by the same gene, isoforms a, b and c, and all are expressed in all types of muscle (McDonald et al. 2023).
Example: Egl-19 of C. elegans (G5EG02) [Eukaryota, Metazoa, Nematoda]
Substrates: calcium(2+)
Protein: egl-19 (G5EG02) - Protein EGL-19, isoform a - Caenorhabditis elegans - 18 TMS
PMIDs: 9321386, 9851916
Pfam: PF08763, PF00520

1.A.1.11.22  The phosphoinositide (PI(3,5)P2)-activated Na+ two pore channel-1, TPC1 of endosomes and lysosomes (Wang et al. 2012). Previously thought, incorectly, according to Wang et al. (2012), to be an NAADP-activated two pore voltage-dependent calcium channel protein. However, Cang et al. (2013), showed that TPC1 and TPC2 (TC# 1.A.1.11.19) together form an ATP-sensitive two-pore Na+ channel that senses the metabolic state of the cell. The channel complex detects nutrient status, becomes constitutively open upon nutrient removal, and controls the lysosome's membrane potential, pH stability, and amino acid homeostasis. May be regulated by the HCLS-associated X-1 (HAX-1) protein (Lam et al. 2013). The cryoEM 3-D structure has been ellucidated (She et al. 2018). This voltage-dependent, phosphatidylinositol 3,5-bisphosphate (PtdIns(3,5)P2)-activated Na+ channel was solved in both the apo closed state and ligand-bound open state. The channel has a coin-slot-shaped ion pathway in the filter that defines the selectivity of mammalian TPCs. Only the voltage-sensing domain from the second 6-TMS domain confers voltage dependence while endolysosome-specific PtdIns(3,5)P2 binds to the first 6-TMS domain and activates the channel under conditions of depolarizing membrane potential. Structural comparisons between the apo and PtdIns(3,5)P2-bound structures show the interplay between voltage and ligand activation. These MmTPC1 structures reveal lipid binding and regulation in a 6-TMS voltage-gated channel (She et al. 2018).
Example: Tpcn1 of Mus musculus [Eukaryota, Metazoa, Chordata]
Substrates: sodium(1+)
Protein: Tpcn1 (Q9EQJ0) - Two pore calcium channel protein 1 - Mus musculus (Mouse) - 10 TMS - Lysosome membrane / Multi-pass membrane protein
Structures: 6C96, 6C9A
PMIDs: 12080145, 16141072, 15489334, 14621295
Pfam: PF00520

1.A.1.11.23  Cch1 calcium channel, alpha subunit; acts with Mid1 (8.A.41.1.7) which is required for function.
Example: Mid1 of Schizosaccharomyces pombe [Eukaryota, Fungi, Ascomycota]
Substrates: calcium(2+)
Protein: cch1 (O14234) - Calcium-channel protein cch1 - Schizosaccharomyces pombe (strain 972 / ATCC 24843) (Fission yeast) - 25 TMS - Cell membrane / Multi-pass membrane protein

1.A.1.11.24  Voltage-sensitive calcium channel of 2693 aas (Docampo et al. 2013). Found to be essential for bloodstream-form Trypanosoma brucei through a genome-wide RNAi screen (Schmidt et al. 2018).
Example: Calcium channel of Trypanosoma brucei [Eukaryota, Kinetoplastida]
Substrates: calcium(2+)
Protein: Q38BV7 - Calcium channel protein, putative - Trypanosoma brucei brucei (strain 927/4 GUTat10.1) - 24 TMS

1.A.1.11.25  Endosomal/lysosomal, two pore Na+and Ca2+-release channel (Na+> Ca2+) protein of 816 aas and 12 TMSs, TPC1 or TPCN1 (Guo et al. 2017). Endosomes and lysosomes are electrically excitable organelles (Cang et al. 2014). In a subpopulation of endolysosomes, a brief electrical stimulus elicits a prolonged membrane potential depolarization spike. The organelles have a depolarization-activated, non-inactivating Na+ channel (lysoNaV). The channel is formed by a two-repeat six-transmembrane-spanning (2x6 TMS) protein, TPC1, which represents the evolutionary transition between 6 TMS and 4x6 TMS voltage-gated channels. Luminal alkalization also opens lysoNaV by markedly shifting the channel's voltage dependence of activation toward hyperpolarization. Thus, TPC1 is a voltage-gated Na+ channel that senses pH changes and confers electrical excitability to organelles (Cang et al. 2014). Essential for Ebola virus (EBOV) host entry. Several inhibitors act in the nM (tetrandrine) or μM (verapamil; Ned19) range to block Na+ and Ca2+ channel activity, inhibit virus escape from membrane vesicles and may possibly be used to treat the disease (Sakurai et al. 2015). A cluster of arginine residues in the first domain required for selective voltage-gating of TPC1 map not to the voltage-sensing fourth transmembrane region (S4) but to a cytosolic downstream region (S4-S5 linker). These residues are conserved between TPC isoforms suggesting a generic role in TPC activation. Accordingly, mutation of residues in TPC1 but not the analogous region in the second domain prevents Ca2+ release by NAADP in intact cells (Patel et al. 2017). Dramatic conformational changes in the cytoplasmic domains communicate directly with the VSD during activation (Kintzer et al. 2018). PGRMC1 (the progesterone receptor membrane component1), an ER transmembrane protein that undergoes a unique heme-dependent dimerization, is an interactor of the endosomal two pore channel, TPC1. It regulates ER-endosomal coupling with functional implications for cellular Ca2+ dynamics (Gunaratne et al. 2023). Convergent activation of two-pore channels mediated by the NAADP-binding proteins JPT2 and LSM12 has been reported (Gunaratne et al. 2023).
Example: TPC1 of Homo sapiens [Eukaryota, Metazoa, Chordata]
Substrates: calcium(2+)
Protein: TPCN1 (Q9ULQ1) - Two pore channel protein 1 - Homo sapiens (Human) - 10 TMS - Lysosome membrane / Multi-pass membrane protein

1.A.1.11.26  Two pore Ca2+ > Na+, Li+ or K+ (non-selective for these three monovalen caions) channel protein of 733 aas and 12 TMSs, TPC1 (Guo et al. 2017). The crystal structure of this vacuolar two-pore channel, a homodimer, has been solved (Guo et al. 2015) (Kintzer and Stroud 2016). Activation requires both voltage and cytosolic Ca2+. Ca2+ binding to the cytosolic EF-hand domain triggers conformational changes coupled to the pair of pore-lining inner helices from the first 6-TMS domains, whereas membrane potential only activates the second voltage-sensing domain, the conformational changes of which are coupled to the pair of inner helices from the second 6-TMS domains. Luminal Ca2+ or Ba2+ modulates voltage activation by stabilizing the second voltage-sensing domain in the resting state and shift voltage activation towards more positive potentials. The basis for understanding ion permeation, channel activation, the location of voltage-sensing domains and regulatory ion-binding sites is partially explained by the 3-d structure (Kintzer and Stroud 2016). Only the second Shaker domain senses voltage (Jaślan et al. 2016). It has a selectivity filter that is passable by hydrated divalent cations (Demidchik et al. 2018). Dickinson et al. 2022 determined structures at different stages along its activation coordinate. These structures of activation intermediates, when compared with the resting-state structure, portray a mechanism in which the voltage-sensing domain undergoes dilation and in-membrane plane rotation about the gating charge-bearing helix, followed by charge translocation across the charge transfer seal. These structures, in concert with patch-clamp electrophysiology, showed that residues in the pore mouth sense inhibitory Ca2+ and are allosterically coupled to the voltage sensor. These conformational changes provide insight into the mechanism of voltage-sensor domain activation in which activation occurs vectorially over a series of elementary steps (Dickinson et al. 2022). Inhibition of the Akt/PKB kinase increases Nav1.6-mediated currents and neuronal excitability in CA1 hippocampal pyramidal neurons (Marosi et al. 2022).
Example: TPC1 of Arabidopsis thaliana [Eukaryota, Viridiplantae, Streptophyta]
Substrates: calcium(2+), lithium(1+), sodium(1+), sodium(1+), potassium(1+)
Protein: TPC1 (Q94KI8) - Two pore calcium channel protein 1 - Arabidopsis thaliana (Mouse-ear cress) - 12 TMS - Vacuole membrane / Multi-pass membrane protein
Structures: 5E1J, 5dqq, 5TUA, 6CX0, 6E1K, 6E1M, 6E1N, 6E1P

1.A.1.11.27  Voltage-dependent P/Q-type Ca2+ channel subunit α1A, CACNA1A (CACH4; CACN3; CACNL1A4) of 2,505 aas. The CACNA1A gene is widely expressed throughout the CNS. The encoding protein is 90% identical to 1.A.1.11.8. Associated with four neurological phenotypes: familial and sporadic hemiplegic migraine type 1 (FHM1, SHM1), episodic ataxia type 2 (EA2), spinocerebellar ataxia type 6 (SCA6) and epileptic encephalopathy with nerve atrophy (Reinson et al. 2016). A gain of function mutation gave symptoms of congenital ataxia, abnormal eye movements and developmental delay with severe attacks of hemiplegic migraine (García Segarra et al. 2014). Mutations can cause F/SHM with high penitrance (Prontera et al. 2018). CACNA1A variants lead to a wide spectrum of neurological disorders including epileptic or non-epileptic paroxysmal events, cerebellar ataxia, and developmental delay. The variants are either gain of function GOF) or loss of function (LOF) mutations (Zhang et al. 2020). CACNA1A pathogenic variants have been linked to several neurological disorders including severe early onset developmental encephalopathies and cerebellar atrophy. Y1384 variants exhibit differential splice variant-specific effects on recovery from inactivation (Gandini et al. 2021). Patients with CACNA1A mutational variants located in the transmembrane region may be at high risk of status epilepticus (Niu et al. 2022). Patients with ataxia in the absence of epilepsy can be caused by a CACNA1A mutationand respond to pyridoxine (Du et al. 2017). lamotrigine can be used to treat patients with refractory epilepsy due to calcium channel mutations (Hu et al. 2022; De Romanis and Sopranzi 2018). Eupatilin depresses glutamate exocytosis from cerebrocortical synaptosomes by decreasing P/Q-type Ca2+ channels and synapsin I phosphorylation and alleviates glutamate excitotoxicity caused by kainic acid by preventing glutamatergic alterations in the mamalian cortex. Thus, eupatilin is a potential therapeutic agent in the treatment of brain impairment associated with glutamate excitotoxicity (Lu et al. 2022). Episodic ataxia (EA2) is caused by mutations in CACNA1A, encoding a neuronal voltage-gated calcium channel (Graves et al. 2024). Albiflorin decreases glutamate release from rat cerebral cortex nerve terminals (synaptosomes) through depressing P/Q-type calcium channels and protein kinase A activity (Lu et al. 2024). Phenotypic variability has been reported in cases with CACNA1A mutations (Bozkaya-Yilmaz et al. 2025).
Example: CACNA1A Ca2+ channel of Homo sapiens [Eukaryota, Metazoa, Chordata]
Protein: CACNA1A (O00555) - Voltage-dependent P/Q-type calcium channel subunit alpha-1A - Homo sapiens (Human) - 18 TMS - Membrane / Multi-pass membrane protein
Structures: 3BXK

1.A.1.11.28  Voltage-dependent L-type calcium channel subunit α, VDCC, CCA-1 or CaACNa1S, of 1873 aas and 24 TMSs. Ca2+ channels containing the alpha-1S subunit play an important role in excitation-contraction coupling in skeletal muscle. They are regulated by dystrophin-1 (Zhan et al. 2014).
Example: VDCC of Caenorhabditis elegans [Eukaryota, Metazoa, Nematoda]
Substrates: calcium(2+)
Protein: cca-1 (Q7YZR6) - Calcium Channel, Alpha subunit - Caenorhabditis elegans - 16 TMS - Membrane / Multi-pass membrane protein

1.A.1.11.29  Voltage-gated calcium channel (VDCC) of 3097 aas and 24 TMSs, Cav7 (Wheeler and Brownlee 2008). The photoreceptor potential in Chlamydomonas triggers the generation of all or no flagellar Ca2+ currents that cause membrane depolarization across the eyespot and flagella (Sanyal et al. 2023). Modulation in membrane potential causes changes in the flagellar waveform, and hence, alters the beating patterns of Chlamydomonas flagella. The eyespot membrane potential is rhodopsin-mediated and is generated by the photoreceptor Ca2+ current or P-current. However, flagellar Ca2+ currents are mediated by unidentified voltage-gated calcium (VGCC or CaV) and potassium channels (VGKC). The voltage-dependent ion channel that associates with ChRs to generate Ca2+ influx across the flagella and its cellular distribution has been identified. Sanyal et al. 2023 presented evidence on Chlamydomonas reinhardtii predicting that CrVGCC4 localizes to the eyespot and flagella and associates with channelrhodopsins. Further in silico interactome analysis of CrVGCCs suggested that they interact with photoreceptor proteins, calcium signaling, and intraflagellar transport components. Expression analysis indicated that these VGCCs and their putative interactors can be perturbed by light stimuli. Thus, VGCCs in general, and VGCC4 in particular, might be involved in the regulation of the phototactic response of Chlamydomonas.
Example: Cav7 of Chlamydomonas reinhardtii [Viridiplantae, Chlorophyta]
Substrates: calcium(2+)
Protein: A8IHW3 - Voltage-gated Ca2+ channel, alpha subunit - Chlamydomonas reinhardtii - 18 TMS